Organism: Mus musculus
Source: miRTarBase
Content: experimentally tested microRNA to target interactions; genes are those of the organism named

Weak evidence from HITS-CLIP聽, PMID 24038734 (1):
- Dmpk (dystrophia myotonica-protein kinase)

microRNA: hsa-miR-7157-5p
